Organism: Staphylococcus saprophyticus subsp. saprophyticus ATCC 15305
Source: RegPrecise 3
Regulator type: Transcription factor
Regulation mode: repressor
Size: 25 genes in 15 operons
Method: comparative genomics reconstruction; positions are relative to the first gene's start codon

Regulated operons:
- yfmC-yfmD-yfmE. Site: ACCGATAATCATTATCAAT at -61 (score 6). Genes: yfmC (SSP0709): iron(III) dicitrate ABC transporter binding protein; yfmD (SSP0710): iron(III) dicitrate ABC transporter permease component; yfmE (SSP0711): iron(III) dicitrate ABC transporter permease component.
- trxB. Site: ATTGATAATCGTTATCAAT at -68 (score 6.6). Genes: trxB (SSP0530): ferredoxin--NADP reductase.
- sstD2. Site: ATTGATAATGATTTTCAAT at -59 (score 6.5). Genes: sstD2 (SSP1368): putative siderophore ABC transporter.
- fhuA-fhuB-fhuG. Site: TATGATAATGATTATCATT at -111 (score 6.3). Genes: fhuA (SSP2073): ferrichrome transport ATP-binding protein FhuA; fhuB (SSP2072): ferrichrome transport permease FhuB; fhuG (SSP2071): ferrichrome transport permease FhuG.
- feoA. Site: ATTGATAATGATTATTATT at -36 (score 6.4). Genes: feoA (SSP2435): putative ferrous iron transport protein A.
- citB. Site: GCTGATAATGATTCTCAAC at -193 (score 4.8). Genes: citB (SSP1408): aconitate hydratase.
- arlR-arlS. Site: ATTGATAATCATTTTCAAT at -207 (score 6.5). Genes: arlR (SSP1323): response regulator ArlR; arlS (SSP1324): signal transduction histidine kinase ArlS.
- sstA-sstB-sstC-sstD. Site: ATTGATAATGATTATCATA at -75 (score 6.4). Genes: sstA (SSP1984): putative siderophore ABC transporter permease; sstB (SSP1983): putative siderophore ABC transporter permease; sstC (SSP1982): putative siderophore ABC transporter ATP-binding protein; sstD (SSP1981): putative siderophore ABC transporter.
- SA1982-iucC-SA1980. Site: AATGATAATTATTATCAAT at -38 (score 6.6). Genes: SA1982 (SSP0706): putative permease of the major facilitator superfamily; iucC (SSP0707): putative aerobactin biosynthesis protein, IucA/IucC family; SA1980 (SSP0708): putative amino acid racemase.
- SA0757. Site: ATTGAAAATAGTTATCATT at -38 (score 6). Genes: SA0757 (SSP1872): putative NAD(P)H nitroreductase.
- iucB. Site: ATTGATAATAATTATCATT at -83 (score 6.6). Genes: iucB (SSP0705): putative aerobactin biosynthesis protein, IucA/IucC family.
- fhuD5. Site: ATTGATAATCGTTTTCGAT at -93 (score 5.7). Genes: fhuD5 (SSP0422): ferric hydroxamate binding protein of ABC transporter.
- fhuD4. Site: ATTGATAACGATTATCAAT at -68 (score 6.6). Genes: fhuD4 (SSP0529): ferric hydroxamate binding protein of ABC transporter.
- fhuD3. Site: ATTGATAATCAATATCAAT at -69 (score 6.4). Genes: fhuD3 (SSP1382): ferric hydroxamate binding protein of ABC transporter.
- fhuD2. Site: ACTGATAATCATTTTCAAT at -30 (score 6.1). Genes: fhuD2 (SSP0623): ferric hydroxamate binding protein of ABC transporter.

Regulon: Fur regulon
Biological process: Iron homeostasis
Effector: Iron ion, (Fe2+)
Regulator family: FUR
Regulator locus tag: SSP1254
Regulog: Fur - Staphylococcaceae
